Category: integrins
Organism: Homo sapiens
Source: HPMR, functional category of intercellular communication
Parent category: receptor

Members (25):
ITGA10, ITGA11, ITGA2B, ITGA3, ITGA4, ITGA5, ITGA6, ITGA7, ITGA8, ITGA9, ITGAD, ITGAE, ITGAL, ITGAM, ITGAV, ITGAX, ITGB1BP1, ITGB2, ITGB3, ITGB4, ITGB5, ITGB6, ITGB7, ITGB8, ITGBL1